CETN1: pathway-derived functional interactions
Reactome functional interaction network. Organism: Homo sapiens.

- CETN1 is acted on by [activation] CHMP2A, CHMP2B, CHMP3, CHMP4A, CHMP4B, CHMP4C, CHMP6, CHMP7, MVB12A, MVB12B, TSG101, UBAP1, VPS28, VPS37A, VPS37B, VPS37C, VPS37D.
- CETN1 is functionally linked, without direction, to [same complex, shared input] DYNC1H1, DYNC1I1, DYNC1I2, DYNC1LI1, DYNC1LI2, DYNLL1, DYNLL2, HDAC6, HSF1, HSP90AA1, HSP90AB1, HSPA8, LAMP2, PRKN, RPS27A, UBA52, UBB, UBC, UBE2N, UBE2V1, VCP.